3beta-hydroxy-4beta-methyl-5alpha-cholest-7-ene-4alpha-carboxylate (Homo sapiens): relations recorded in HumanCyc
These relations were computed from reaction records, so a cited paper may support only one of the underlying steps.

3beta-hydroxy-4beta-methyl-5alpha-cholest-7-ene-4alpha-carboxylate is used to produce 4alpha-methyllathosterone.